RHEA:57376: (S)-N-methylcanadine 1-hydroxylase

Enzyme classification: EC 1.14.14.166, (S)-N-methylcanadine 1-hydroxylase
Equation: (S)-cis-N-methylcanadine + reduced [NADPH--hemoprotein reductase] + O2 = (S)-1-hydroxy-N-methylcanadine + oxidized [NADPH--hemoprotein reductase] + H2O + H(+)
Participants:
- (S)-cis-N-methylcanadine: CHEBI:50540; formula C21H24NO4, charge 1; SMILES COc1ccc2c(c1OC)C[N@+]1(C)CCc3cc4c(cc3[C@@H]1C2)OCO4
- reduced [NADPH--hemoprotein reductase]: GENERIC:11964; reactive part FMNH2 (CHEBI:57618)
- O2 [dioxygen]: CHEBI:15379; formula O2, charge 0; SMILES O=O
- (S)-1-hydroxy-N-methylcanadine: CHEBI:141633; formula C21H24NO5, charge 1; SMILES COc1ccc2c(c1OC)C[N+]1(C)CCc3cc4c(c(O)c3[C@@H]1C2)OCO4
- oxidized [NADPH--hemoprotein reductase]: GENERIC:11965; reactive part FMN (CHEBI:58210)
- H2O [water]: CHEBI:15377; formula H2O, charge 0; SMILES O
- H(+) [hydron]: CHEBI:15378; formula H, charge 1; SMILES [H+]
Reaction SMILES (left to right): [H][C@@]12CC3=C(C[N@+]1(C)CCC1=C/C4=C(\C=C/12)OCO4)C(OC)=C(OC)C=C3.CC1=C(C)C=C2C(=C1)NC1=C(NC(=O)NC1=O)N2C[C@H](O)[C@H](O)[C@H](O)COP(=O)([O-])[O-].O=O>>[H][C@@]12CC3=C(C[N+]1(C)CCC1=C/C4=C(OCO4)/C(O)=C\12)C(OC)=C(OC)C=C3.CC1=C(C)C=C2C(=C1)/N=C1/C(=O)[N-]C(=O)N=C1N2C[C@H](O)[C@H](O)[C@H](O)COP(=O)([O-])[O-].[H]O[H].[H+]
Status: approved, chemically balanced.
Cross-references: MetaCyc RXN-13807

Enzymes curated in Swiss-Prot (1 proteins, 1 organisms):
- Papaver somniferum (Opium poppy): CYP82Y1, (S)-N-methylcanadine 1-hydroxylase CYP82Y1 (I3PLR1; physiological direction left-to-right; experimental; PMID:24324259, PMID:27378283)

Literature: PMID:29610307, PMID:24324259
